Causal activity model. Organism: Mus musculus.

1. laminin binding, enabled by B4galt1 [PMID 27553271]
   occurs in: plasma membrane [PMID 27553271]
   part of: cell-matrix adhesion [PMID 27553271]
2. beta-N-acetylglucosaminylglycopeptide beta-1,4-galactosyltransferase activity, enabled by B4galt1 [PMID 27553271]

Gene products: B4galt1

Model: B4galt1 long form